# NigR - Lactobacillaceae

Organism: Lactobacillaceae
Source: RegPrecise 3
Regulator type: Transcription factor
Regulation mode: repressor
Genomes: Lactobacillus johnsonii NCC 533 (12 genes); Lactobacillus salivarius subsp. salivarius UCC118 (12 genes)
Most common sites: AACTTAAAACGTTTCAAGTT, AACTTGAAACGTTTAAAGTT, TATTTAAAACGTTTAGATTT

Regulated gene orthologs, most conserved first:
- nigB (Nigerose-specific PTS system, EIIB component): 2 of 2 genomes (LJ0739, LSL_1716)
- nigC (Nigerose-specific PTS system, EIIC component): 2 of 2 genomes (LJ0740, LSL_1715)
- nigD (Nigerose-specific PTS system, EIID component): 2 of 2 genomes (LJ0741, LSL_1714)
- nigA (Nigerose-specific PTS system, EIIA component): 2 of 2 genomes (LJ0742, LSL_1713)
- ogl (Cytoplasmic oligo-1,6-glucosidase (EC 3.2.1.10), family 13 of glycosyl hydrolase): 2 of 2 genomes (LJ0743, LSL_1712)
- nigR (Nigerose utilization repressor, LacI family): 2 of 2 genomes (LJ0744, LSL_1711)

Biological process: Nigerose utilization
Effector: Nigerose-6-phosphate
Regulator family: LacI
